Organism: Homo sapiens
Source: CellTypist, cell subtype

Members (5):
1. ARHGEF15, CMTM5, ITGA2B, PF4, XCR1

Category: Megakaryocytes/platelets